EC 2.7.1.147: ADP-specific glucokinase (BRENDA) (part 2 of 3)
Reaction: ADP + D-glucose = AMP + D-glucose 6-phosphate

Rivas-Pardo, J.A.; Herrera-Morande, A.; Castro-Fernandez, V.; Fernandez, F.J.; Vega, M.C.; Guixe, V. Crystal structure, SAXS and kinetic mechanism of hyperthermophilic ADP-dependent glucokinase from Thermococcus litoralis reveal a conserved mechanism for catalysis (2013), PLoS One, 8, e66687.
Organisms: Thermococcus litoralis, Thermococcus litoralis DSM 5473
Protein: glkA (Q7M537) [Thermococcus litoralis, Thermococcus litoralis DSM 5473]
Substrates and products: ADP + D-glucose -> AMP + D-glucose 6-phosphate [Thermococcus litoralis, Thermococcus litoralis DSM 5473]; ADP + D-glucose -> AMP + D-glucose 6-phosphate (catalysis follows a sequential ordered mechanism) [Thermococcus litoralis, Thermococcus litoralis DSM 5473]; catalysis follows a sequential ordered mechanism [Thermococcus litoralis, Thermococcus litoralis DSM 5473]
KM: 0.0086 mM for ADP (pH not specified in the publication, temperature not specified in the publication) [Thermococcus litoralis]; 0.0086 mM for ADP (40°C, pH 7.8) [Thermococcus litoralis]; 0.218 mM for D-glucose (pH not specified in the publication, temperature not specified in the publication) [Thermococcus litoralis]; 0.219 mM for D-glucose (40°C, pH 7.8) [Thermococcus litoralis]
Crystal structure: crystal structures of apo form and holo form, in the presence of D-glucose and the nonhydrolyzable ADP analog adenosine 5'-(3-thio)diphosphate. The conformational changes upon sequential substrate binding can be explained by an almost pure rotation (or a rotation plus a translation) facilitated by residues in the flexible inter-domain connection [Thermococcus litoralis]; sitting-drop vapor-diffusion crystallization [Thermococcus litoralis]
Names used: ADP-dependent glucokinase [Thermococcus litoralis]

Qian, Z.; Zhao, J.; Bai, X.; Tong, W.; Chen, Z.; Wei, H.; Wang, Q.; Liu, S. Thermal stability of glucokinases in Thermoanaerobacter tengcongensis (2013), BioMed Res. Int., 2013, 646539.
Organisms: Caldanaerobacter subterraneus subsp. tengcongensis, Caldanaerobacter subterraneus subsp. tengcongensis DSM 15242
Protein: NagC4 (Q8R8N4) [Caldanaerobacter subterraneus subsp. tengcongensis, Caldanaerobacter subterraneus subsp. tengcongensis DSM 15242]
Substrates and products: ADP + D-glucose -> AMP + D-glucose 6-phosphate [Caldanaerobacter subterraneus subsp. tengcongensis, Caldanaerobacter subterraneus subsp. tengcongensis DSM 15242]; ADP + D-mannose -> AMP + D-mannose 6-phosphate (17% of the velocity with D-glucose) [Caldanaerobacter subterraneus subsp. tengcongensis, Caldanaerobacter subterraneus subsp. tengcongensis DSM 15242]; enzyme effectively utilizes glucose and cannot efficiently catalyze mannose, and 2-deoxyglucose. No activity with ATP, CTP, GTP, phosphoenolpyruvate [Caldanaerobacter subterraneus subsp. tengcongensis, Caldanaerobacter subterraneus subsp. tengcongensis DSM 15242]
Metals and ions: Mg2+ (required) [Caldanaerobacter subterraneus subsp. tengcongensis]; Ca2+ or Cu2+ cannot substitute for Mg2+ [Caldanaerobacter subterraneus subsp. tengcongensis]
KM: 0.9 mM for ADP (pH 8.0, 75°C) [Caldanaerobacter subterraneus subsp. tengcongensis]; 2.1 mM for D-glucose (pH 8.0, 75°C) [Caldanaerobacter subterraneus subsp. tengcongensis]
pH optimum: 8 [Caldanaerobacter subterraneus subsp. tengcongensis]
Temperature optimum: 80 °C [Caldanaerobacter subterraneus subsp. tengcongensis]
Names used: NagC4 [Caldanaerobacter subterraneus subsp. tengcongensis]

Abarca-Lagunas, M.J.; Rivas-Pardo, J.A.; Ramirez-Sarmiento, C.A.; Guixe, V. Dissecting the functional roles of the conserved NXXE and HXE motifs of the ADP-dependent glucokinase from Thermococcus litoralis (2015), FEBS Lett., 589, 3271-3276.
Organisms: Thermococcus litoralis, Thermococcus litoralis DSM 5473
Protein: glkA (Q7M537) [Thermococcus litoralis, Thermococcus litoralis DSM 5473]
Substrates and products: ADP + D-glucose -> AMP + D-glucose 6-phosphate [Thermococcus litoralis, Thermococcus litoralis DSM 5473]
KM: 0.014 mM for ADP (wild-type, pH 7.8, 40°C) [Thermococcus litoralis]; 0.034 mM for ADP (mutant E279L, pH 7.8, 40°C) [Thermococcus litoralis]; 0.066 mM for ADP (mutant E279Q, pH 7.8, 40°C) [Thermococcus litoralis]; 0.27 mM for ADP (mutant E279D, pH 7.8, 40°C) [Thermococcus litoralis]; 0.28 mM for D-glucose (wild-type, pH 7.8, 40°C) [Thermococcus litoralis]; 0.39 mM for D-glucose (mutant E308Q, pH 7.8, 40°C) [Thermococcus litoralis]; 1.46 mM for ADP (mutant E308Q, pH 7.8, 40°C) [Thermococcus litoralis]; 8 mM for D-glucose (mutant E279D, pH 7.8, 40°C) [Thermococcus litoralis]; 8.9 mM for D-glucose (mutant E279Q, pH 7.8, 40°C) [Thermococcus litoralis]; 109 mM for D-glucose (mutant E279L, pH 7.8, 40°C) [Thermococcus litoralis]
kcat: 0.56 s-1 for ADP (mutant E279L, pH 7.8, 40°C) [Thermococcus litoralis]; 0.71 s-1 for ADP (mutant E279Q, pH 7.8, 40°C) [Thermococcus litoralis]; 1.52 s-1 for ADP (mutant E279D, pH 7.8, 40°C) [Thermococcus litoralis]; 4.3 s-1 for ADP (mutant E308Q, pH 7.8, 40°C) [Thermococcus litoralis]; 58 s-1 for ADP (wild-type, pH 7.8, 40°C) [Thermococcus litoralis]
kcat/KM: 0.005 mM-1 s-1 for D-glucose (mutant E279L, pH 7.8, 40°C) [Thermococcus litoralis]; 0.079 mM-1 s-1 for D-glucose (mutant E279Q, pH 7.8, 40°C) [Thermococcus litoralis]; 0.19 mM-1 s-1 for D-glucose (mutant E279D, pH 7.8, 40°C) [Thermococcus litoralis]; 2.95 mM-1 s-1 for ADP (mutant E308Q, pH 7.8, 40°C) [Thermococcus litoralis]; 5.63 mM-1 s-1 for ADP (mutant E279D, pH 7.8, 40°C) [Thermococcus litoralis]; 10.7 mM-1 s-1 for ADP (mutant E279Q, pH 7.8, 40°C) [Thermococcus litoralis]; 11 mM-1 s-1 for D-glucose (mutant E308Q, pH 7.8, 40°C) [Thermococcus litoralis]; 16.4 mM-1 s-1 for ADP (mutant E279L, pH 7.8, 40°C) [Thermococcus litoralis]; 207 mM-1 s-1 for D-glucose (wild-type, pH 7.8, 40°C) [Thermococcus litoralis]; 4140 mM-1 s-1 for ADP (wild-type, pH 7.8, 40°C) [Thermococcus litoralis]
Variants: E279D (mutation does not affect the KM value for MgADP-, but causes a large increase on KM value for glucose and an 87fold weaker binding of glucose onto the non-hydrolysable enzyme-AMP-AlF3 complex. Mutant is still inhibited by free Mg2+) [Thermococcus litoralis]; E279L (mutation does not affect the KM value for MgADP-, but causes a large increase on KM value for glucose and an 87fold weaker binding of glucose onto the non-hydrolysable enzyme-AMP-AlF3 complex. Mutant is still inhibited by free Mg2+) [Thermococcus litoralis]; E279Q (mutation does not affect the KM value for MgADP-, but causes a large increase on KM value for glucose and an 87fold weaker binding of glucose onto the non-hydrolysable enzyme-AMP-AlF3 complex. Mutant is still inhibited by free Mg2+) [Thermococcus litoralis]; E308Q (mutation increases the KM value for MgADP-, mutant is activated by free Mg2+) [Thermococcus litoralis]

Richter, J.P.; Goroncy, A.K.; Ronimus, R.S.; Sutherland-Smith, A.J. The Structural and functional characterization of mammalian ADP-dependent glucokinase (2016), J. Biol. Chem., 291, 3694-3704.
Organisms: Homo sapiens
Protein: ADPGK (Q9BRR6)
Substrates and products: ADP + D-glucose -> AMP + D-glucose 6-phosphate; GDP + D-glucose -> GMP + D-glucose 6-phosphate; poor activity with CDP. No substrates: ATP, 2-deoxyglucose, L-glucose, methyl-beta-D-xylopyranoside, D-glucosamine, L-rhamnose, D-tagatose, 3-O-methyl-D-glucopyranoside, 1-O-methyl-beta-D-glucopyranoside, 1-O-methyl-alpha-D-glucopyranoside, D-arabinose, L-arabinose, myo-inositol, D-ribose, D-xylose, D-galactose, D-fructose, D-mannose, D-fructose-6-phosphate, and alpha-D-glucose-1-phosphate
Inhibitors (-): ADP; AMP; D-glucose
Ki: 0.5 mM for AMP (pH 7.0, 37°C); 2.9 mM for D-glucose (pH 7.0, 37°C); 9.1 mM for ADP (pH 7.0, 37°C)
KM: 0.23 mM for ADP (mutant R228A, pH 7.0, 37°C); 0.27 mM for D-glucose (mutant R228A, pH 7.0, 37°C); 0.48 mM for D-glucose (pH 7.0, 37°C); 0.56 mM for ADP (pH 7.0, 37°C); 2.9 mM for GDP (pH 7.0, 37°C)
Variants: D481A (greatly reduced activity); D481E (greatly reduced activity); D481N (greatly reduced activity); D84A (greatly reduced activity); H264A (greatly reduced activity, no substrate inhibition with glucose concentrations of up to 55 mM); H382A (no catalytic activity); H382V/H387V (no catalytic activity); H387A (no catalytic activity); R228A (greatly reduced activity)
pH optimum: 7.5
Crystal structure: structures reveal a ribokinase-like tertiary fold similar to archaeal orthologues but with significant differences in some secondary structural elements. Both the unliganded and the AMP-bound ADPGK structures are in the open conformation and reveal the presence of a disulfide bond between conserved cysteines that is positioned at the nucleotide-binding loop. The AMP-bound structure defines the nucleotide-binding site with one of the disulfide bond cysteines coordinating the AMP with its main chain atoms
Names used: ADPGK

Richter, S.; Morrison, S.; Connor, T.; Su, J.; Print, C.G.; Ronimus, R.S.; McGee, S.L.; Wilson, W.R. Zinc finger nuclease mediated knockout of ADP-dependent glucokinase in cancer cell lines: effects on cell survival and mitochondrial oxidative metabolism (2013), PLoS ONE, 8, e65267.
Organisms: Homo sapiens
Function: physiological function (knockout of inc finger nucleases in each H-460 and HCT-11 cells lead to frameshift mutations in all alleles at the target site in exon 1 of ADP-dependent glucokinase ADPGK, and are ADPGK-null by immunoblotting. ADPGK knockout has little or noeffect on cell proliferation, but compromises the ability of H-460 cells to survive siRNA silencing of hexokinase-2 under oxic conditions and anoxia. No such changes are found when ADPGK is knocked out in HCT-116 cells. Knockout of ADPGK in HCT-116 cells causes few changes in global gene expression, while knockout of ADPGK in H-460 cells causes notable up-regulation of mRNAs encoding cell adhesion proteins. No consistent effect on glycolysis under oxic conditions in a variety of media is observed. Oxygen consumption rates are generally lower in the ADPGK knockouts)
Source tissue: H-460 cell; HCT-116 cell

Ito, S.; Fushinobu, S.; Yoshioka, I.; Koga, S.; Matsuzawa, H.; Wakagi, T. Structural basis for the ADP-specificity of a novel glucokinase from a hyperthermophilic archaeon (2001), Structure, 9, 205-214 .
Organisms: Thermococcus litoralis, Thermococcus litoralis DSM 5473
Protein: glkA (Q7M537) [Thermococcus litoralis, Thermococcus litoralis DSM 5473]
Subunits: monomer [Thermococcus litoralis]
Crystal structure: crystallized with ADP and Mg2+, the structure is determined by multiple isomorphous replacement with anomalous scattering and refined at 2.3 A. Crystals are grown at 25°C by the hanging drop vapor diffusion method [Thermococcus litoralis]
Cloning: expression in Escherichia coli [Thermococcus litoralis]

Aslam, M.; Takahashi, N.; Matsubara, K.; Imanaka, T.; Kanai, T.; Atomi, H. Identification of the glucosamine kinase in the chitinolytic pathway of Thermococcus kodakarensis (2018), J. Biosci. Bioeng., 125, 320-326 .
Organisms: Thermococcus kodakarensis, Thermococcus kodakarensis ATCC BAA-918
Protein: glkA (Q5JE39) [Thermococcus kodakarensis, Thermococcus kodakarensis ATCC BAA-918]
Natural substrates and products: ADP + D-glucosamine -> AMP + D-glucosamine 6-phosphate (the enzyme functions as the glucosamine kinase responsible for the chitin degradation) [Thermococcus kodakarensis, Thermococcus kodakarensis ATCC BAA-918]
Substrates and products: ADP + D-glucosamine -> AMP + D-glucosamine 6-phosphate [Thermococcus kodakarensis, Thermococcus kodakarensis ATCC BAA-918]; ADP + D-glucose -> AMP + D-glucose 6-phosphate [Thermococcus kodakarensis, Thermococcus kodakarensis ATCC BAA-918]; ADP + N-acetyl-D-glucosamine -> AMP + N-acetyl-D-glucosamine 6-phosphate (the enzyme exhibits a low level of activity against N-acetyl-D-glucosamine) [Thermococcus kodakarensis]; activity is not observed toward chitobiose and N-,N-diacetylchitobiose [Thermococcus kodakarensis]
Inhibitors (-): D-glucosamine [Thermococcus kodakarensis]; D-glucose [Thermococcus kodakarensis]
Ki: 23 mM for D-glucose (at pH 7.5 and 80°C) [Thermococcus kodakarensis]; 23 mM for D-glucose (pH 7.5, 70°C) [Thermococcus kodakarensis]; 60 mM for D-glucosamine (at pH 7.5 and 80°C) [Thermococcus kodakarensis]; 60 mM for D-glucosamine (pH 7.5, 70°C) [Thermococcus kodakarensis]
KM: 0.08 mM for ADP (pH 7.5, 70°C) [Thermococcus kodakarensis]; 0.08 mM for ADP (at pH 7.5 and 80°C) [Thermococcus kodakarensis]; 0.33 mM for D-glucosamine (pH 7.5, 70°C) [Thermococcus kodakarensis]; 0.33 mM for D-glucosamine (at pH 7.5 and 80°C) [Thermococcus kodakarensis]; 0.77 mM for D-glucose (pH 7.5, 70°C) [Thermococcus kodakarensis]; 0.77 mM for D-glucose (at pH 7.5 and 80°C) [Thermococcus kodakarensis]
kcat: 120 s-1 for D-glucosamine (pH 7.5, 70°C) [Thermococcus kodakarensis]; 120 s-1 for D-glucosamine (at pH 7.5 and 80°C) [Thermococcus kodakarensis]; 210 s-1 for ADP (pH 7.5, 70°C) [Thermococcus kodakarensis]; 210 s-1 for ADP (at pH 7.5 and 80°C) [Thermococcus kodakarensis]; 248 s-1 for D-glucose (pH 7.5, 70°C) [Thermococcus kodakarensis]; 248 s-1 for D-glucose (at pH 7.5 and 80°C) [Thermococcus kodakarensis]
kcat/KM: 320 mM-1 s-1 for D-glucose (at pH 7.5 and 80°C) [Thermococcus kodakarensis]; 360 mM-1 s-1 for D-glucosamine (at pH 7.5 and 80°C) [Thermococcus kodakarensis]
Function: malfunction (TK1110 disruption results in almost complete impairment in chitin degradation, and a complete loss of chitin-dependent H2 production) [Thermococcus kodakarensis]; metabolism (enzyme TK1110 functions as the glucosamine kinase responsible for the chitin degradation in Thermococcus kodakarensis) [Thermococcus kodakarensis]; physiological function (the enzyme functions as the glucosamine kinase responsible for the chitin degradation) [Thermococcus kodakarensis]
Subunits: x * 48000, SDS-PAGE [Thermococcus kodakarensis]
Cloning: expressed in Escherichia coli BL21-CodonPlus(DE3)-RIL cells [Thermococcus kodakarensis]
Purification: Resource Q column chromatography and Superdex S200 gel filtration [Thermococcus kodakarensis]
Names used: GlcN kinase [Thermococcus kodakarensis]; glucosamine kinase [Thermococcus kodakarensis]; TK1110 [Thermococcus kodakarensis]

Zamora, R.; Gonzalez-Órdenes, F.; Castro-Fernández, V.; Guixé, V. ADP-dependent phosphofructokinases from the archaeal order Methanosarcinales display redundant glucokinase activity (2017), Arch. Biochem. Biophys., 633, 85-92 .
Organisms: Methanococcoides burtonii, Methanococcoides burtonii DSM 6242, Methanococcoides burtonii ACE-M, Methanococcoides burtonii NBRC 107633, Methanococcoides burtonii OCM 468, Methanohalobium evestigatum, Methanohalobium evestigatum ATCC BAA-1072, Methanohalobium evestigatum DSM 3721, Methanohalobium evestigatum NBRC 107634, Methanohalobium evestigatum OCM 161, Methanohalobium evestigatum Z-7303
Protein: pfkC (Q12WB9) (pfkC (Q12WB9): bifunctional glucokinase/phosphofructokinase; pfkC (Q12WB9): cf. EC 2.7.1.146) [Methanococcoides burtonii, Methanococcoides burtonii DSM 6242]; pfkC (Q12WB9) (cf. EC 2.7.1.146) [Methanococcoides burtonii ACE-M, Methanococcoides burtonii NBRC 107633, Methanococcoides burtonii OCM 468]; pfkC (D7E8P3) (pfkC (D7E8P3): bifunctional glucokinase/phosphofructokinase; pfkC (D7E8P3): cf. EC 2.7.1.146) [Methanohalobium evestigatum]; pfkC (D7E8P3) (cf. EC 2.7.1.146) [Methanohalobium evestigatum ATCC BAA-1072, Methanohalobium evestigatum DSM 3721, Methanohalobium evestigatum NBRC 107634, Methanohalobium evestigatum OCM 161, Methanohalobium evestigatum Z-7303]
Natural substrates and products: ADP + D-glucose -> AMP + D-glucose 6-phosphate [Methanococcoides burtonii, Methanohalobium evestigatum, Methanococcoides burtonii OCM 468, Methanococcoides burtonii ACE-M, Methanococcoides burtonii NBRC 107633, Methanohalobium evestigatum DSM 3721, Methanohalobium evestigatum OCM 161, Methanohalobium evestigatum Z-7303, Methanohalobium evestigatum ATCC BAA-1072, Methanohalobium evestigatum NBRC 107634, Methanococcoides burtonii DSM 6242]
Substrates and products: the enzyme from Methanococcoides burtonii also shows glucokinase activity, a bifunctional PFK/GK enzyme. Methanococcoides burtonii has a truncate glucokinase gene with a large deletion at the C-terminus, where the catalytic GXGD motif is located, but it is able to show glucokinase activity. Substrate specificity analysis, structure-function analysis [Methanococcoides burtonii, Methanococcoides burtonii OCM 468, Methanococcoides burtonii ACE-M, Methanococcoides burtonii NBRC 107633, Methanococcoides burtonii DSM 6242]; the enzyme from Methanohalobium evestigatum also shows phosphofructokinase activity, a bifunctional PFK/GK enzyme [Methanohalobium evestigatum, Methanohalobium evestigatum DSM 3721, Methanohalobium evestigatum OCM 161, Methanohalobium evestigatum Z-7303, Methanohalobium evestigatum ATCC BAA-1072, Methanohalobium evestigatum NBRC 107634]
Cofactors: ADP [Methanococcoides burtonii, Methanohalobium evestigatum]
Metals and ions: Co2+ (activates to less than 50% activity compared to Mg2+ activation) [Methanococcoides burtonii, Methanohalobium evestigatum]; Co2+ (the enzyme shows phosphofructokinase and glucokinase activity in the presence of Mg2+, Co2+, Ni2+ and to a lesser extent Mn2+. In the case of glucokinase neither divalent metal cation reaches 50% of the activity obtained in the presence of Mg2+) [Methanococcoides burtonii, Methanohalobium evestigatum]; Mg2+ (required, activates, preferred divalent cation) [Methanococcoides burtonii, Methanohalobium evestigatum]; Mg2+ (the enzyme shows phosphofructokinase and glucokinase activity in the presence of Mg2+, Co2+, Ni2+ and to a lesser extent Mn2+. In the case of glucokinase neither divalent metal cation reaches 50% of the activity obtained in the presence of Mg2+) [Methanococcoides burtonii, Methanohalobium evestigatum]; Mn2+ (activates to less than 50% activity compared to Mg2+ activation) [Methanococcoides burtonii, Methanohalobium evestigatum]; Mn2+ (the enzyme shows phosphofructokinase and glucokinase activity in the presence of Mg2+, Co2+, Ni2+ and to a lesser extent Mn2+. In the case of glucokinase neither divalent metal cation reaches 50% of the activity obtained in the presence of Mg2+) [Methanococcoides burtonii, Methanohalobium evestigatum]; poor activation by Ca2+ probably due to steric hindrance [Methanococcoides burtonii, Methanohalobium evestigatum]; Ni2+ (activates to less than 50% activity compared to Mg2+ activation) [Methanococcoides burtonii, Methanohalobium evestigatum]; Ni2+ (the enzyme shows phosphofructokinase and glucokinase activity in the presence of Mg2+, Co2+, Ni2+ and to a lesser extent Mn2+. In the case of glucokinase neither divalent metal cation reaches 50% of the activity obtained in the presence of Mg2+) [Methanococcoides burtonii, Methanohalobium evestigatum]
Inhibitors (-): ADP [Methanococcoides burtonii, Methanohalobium evestigatum]
Ki: 3 mM for ADP (pH 7.8, 40°C) [Methanohalobium evestigatum]; 4 mM for ADP (pH 7.8, 25°C) [Methanococcoides burtonii]
KM: 0.2 mM for D-glucose (pH 7.8, 25°C) [Methanococcoides burtonii]; 0.25 mM for D-glucose (pH 7.8, 40°C) [Methanohalobium evestigatum]; 0.64 mM for ADP (pH 7.8, 25°C) [Methanococcoides burtonii]; 1.5 mM for ADP (pH 7.8, 40°C) [Methanohalobium evestigatum]
kcat: 0.8 s-1 for ADP (pH 7.8, 25°C) [Methanococcoides burtonii]; 2 s-1 for ADP (pH 7.8, 40°C) [Methanohalobium evestigatum]; 14 s-1 for D-glucose (pH 7.8, 25°C) [Methanococcoides burtonii]; 16 s-1 for D-glucose (pH 7.8, 40°C) [Methanohalobium evestigatum]
kcat/KM: 1.3 mM-1 s-1 for ADP (pH 7.8, 40°C) [Methanohalobium evestigatum]; 11 mM-1 s-1 for ADP (pH 7.8, 25°C) [Methanococcoides burtonii]; 41 mM-1 s-1 for D-glucose (pH 7.8, 25°C) [Methanococcoides burtonii]; 63 mM-1 s-1 for D-glucose (pH 7.8, 40°C) [Methanohalobium evestigatum]
Function: evolution (kinetic analyses of the phosphofructokinase annotated enzyme from Methanococcoides burtonii demonstrate that this enzyme is bifunctional. The high conservation of the active site residues of all the enzymes from the order Methanosarcinales suggest that they should be bifunctional, as is reported for the ADP-dependent kinases from Methanococcales, highlighting the redundancy of the glucokinase activity in this archaeal group. In Methanosarcinales two genes have been described. One of them corresponds to a theoretically functional GK enzyme since it presents the GXGD and NXXE catalytic motifs. PFKs from Methanosarcinales should be bifunctional with PFK and GK activities) [Methanococcoides burtonii]; evolution (kinetic analyses of the phosphofructokinase annotated enzyme from, Methanohalobium evestigatum demonstrate that this enzyme is bifunctional. The high conservation of the active site residues of all the enzymes from the order Methanosarcinales suggest that they should be bifunctional, as is reported for the ADP-dependent kinases from Methanococcales, highlighting the redundancy of the glucokinase activity in this archaeal group. In Methanosarcinales two genes have been described. One of them corresponds to a theoretically functional GK enzyme since it presents the GXGD and NXXE catalytic motifs. PFKs from Methanosarcinales should be bifunctional with PFK and GK activities) [Methanohalobium evestigatum]; enzyme structure and homology modeling [Methanohalobium evestigatum]; enzyme structure and homology modeling. Identification of three motifs responsible for sugar substrate specificity in the ADP-dependent kinases family not described previously. According to the sequence number of the annotated ADP-dependent PFK from Methanococcoides burtonii, these motifs are: motif 1: 86G-X-(P/A/G)-X-(E/A)90, motif 2: 179(I/V)-(N/H)180-X-(I/V)-X-(E/D)184 and motif 3: 205R-X-I-X-X-X-(R/D)211 [Methanococcoides burtonii]
pH optimum: 7.8 (assay at) [Methanococcoides burtonii, Methanohalobium evestigatum]
Temperature optimum: 25 °C (assay at) [Methanococcoides burtonii]; 40 °C (assay at) [Methanohalobium evestigatum]
Cloning: expression in Escherichia coli [Methanococcoides burtonii, Methanohalobium evestigatum]; gene pfkC, phylogenetic analysis, recombinant expression of N-terminally His6-tagged enzyme in Escherichia coli strains BL21(DE3) and BL21-C41(DE3) [Methanococcoides burtonii, Methanohalobium evestigatum]
Purification: recombinant N-terminally His6-tagged enzyme from Escherichia coli strains BL21(DE3) and BL21-C41(DE3) by heat treatment at 50°C for 30 min, nickel affinity chromatography, dialysis, and anion exchange chromatography [Methanohalobium evestigatum]; recombinant N-terminally His6-tagged enzyme from Escherichia coli strains BL21(DE3) and BL21-C41(DE3) by nickel affinity chromatography, and dialysis [Methanococcoides burtonii]
Names used: ADP-dependent glucokinase [Methanococcoides burtonii, Methanohalobium evestigatum]; ADP-Pfk [Methanococcoides burtonii, Methanohalobium evestigatum]; see also EC 2.7.1.146 [Methanococcoides burtonii, Methanohalobium evestigatum]

Gonzalez-Ordenes, F.; Cea, P.A.; Fuentes-Ugarte, N.; Munoz, S.M.; Zamora, R.A.; Leonardo, D.; Garratt, R.C.; Castro-Fernandez, V.; Guixe, V. ADP-dependent kinases from the archaeal order Methanosarcinales adapt to salt by a non-canonical evolutionarily conserved strategy (2018), Front. Microbiol., 9, 1305 .
Organisms: Methanohalobium evestigatum, Methanohalobium evestigatum ATCC BAA-1072, Methanohalobium evestigatum DSM 3721, Methanohalobium evestigatum NBRC 107634, Methanohalobium evestigatum OCM 161, Methanohalobium evestigatum Z-7303, Methanosarcina mazei, Methanosarcina mazei ATCC BAA-159, Methanosarcina mazei DSM 3647, Methanosarcina mazei Goe1, Methanosarcina mazei JCM 11833, Methanosarcina mazei OCM 88, uncultured bacterium
Protein: pfkC (D7E8P3) [Methanohalobium evestigatum, Methanohalobium evestigatum ATCC BAA-1072, Methanohalobium evestigatum DSM 3721, Methanohalobium evestigatum NBRC 107634, Methanohalobium evestigatum OCM 161, Methanohalobium evestigatum Z-7303]; pfkC (Q8PZL9) (cf. EC 2.7.1.146) [Methanosarcina mazei, Methanosarcina mazei ATCC BAA-159, Methanosarcina mazei DSM 3647, Methanosarcina mazei Goe1, Methanosarcina mazei JCM 11833, Methanosarcina mazei OCM 88]; synthetic construct [uncultured bacterium]
Natural substrates and products: ADP + D-glucose -> AMP + D-glucose 6-phosphate [uncultured bacterium, Methanohalobium evestigatum, Methanosarcina mazei, Methanosarcina mazei OCM 88, Methanosarcina mazei DSM 3647, Methanosarcina mazei Goe1, Methanosarcina mazei JCM 11833, Methanohalobium evestigatum DSM 3721, Methanohalobium evestigatum OCM 161, Methanohalobium evestigatum Z-7303, Methanohalobium evestigatum ATCC BAA-1072, Methanohalobium evestigatum NBRC 107634, Methanosarcina mazei ATCC BAA-159]
Substrates and products: the enzyme also shows phosphofructokinase activity, a bifunctional AncMsPFK/GK ancestor enzyme [uncultured bacterium]; the enzyme from Methanohalobium evestigatum also shows phosphofructokinase activity, a bifunctional MevePFK/GK [Methanohalobium evestigatum, Methanohalobium evestigatum DSM 3721, Methanohalobium evestigatum OCM 161, Methanohalobium evestigatum Z-7303, Methanohalobium evestigatum ATCC BAA-1072, Methanohalobium evestigatum NBRC 107634]; the enzyme from Methanosarcina mazei also shows phosphofructokinase activity, a bifunctional MmazPFK/GK [Methanosarcina mazei, Methanosarcina mazei OCM 88, Methanosarcina mazei DSM 3647, Methanosarcina mazei Goe1, Methanosarcina mazei JCM 11833, Methanosarcina mazei ATCC BAA-159]
Cofactors: ADP (dependent on) [uncultured bacterium, Methanohalobium evestigatum, Methanosarcina mazei]
Metals and ions: KCl (activates at up to 0.5 M, inhibitory above about 1.0 M) [Methanosarcina mazei]; KCl (has no evident effect on the AncMsPFK/GK activity) [uncultured bacterium]; Mg2+ (required) [uncultured bacterium, Methanohalobium evestigatum, Methanosarcina mazei]
Activators (+): glycine betaine [uncultured bacterium]; glycine betaine (activates at 0.1-1.5 M) [Methanosarcina mazei]
Inhibitors (-): ADP (substrate inhibition) [Methanohalobium evestigatum, Methanosarcina mazei, uncultured bacterium]; KCl (inhibition by KCl is only partially prevented by glycine betaine) [Methanohalobium evestigatum]; KCl (activates at up to 0.5 M, inhibitory above about 1.0 M, inhibition by KCl is prevented by glycine betaine) [Methanosarcina mazei]; NaCl (moderate inhibition by 300 mM NaCl or higher concentration) [Methanohalobium evestigatum, Methanosarcina mazei, uncultured bacterium]
Ki: 0.003 mM for ADP (MgADP, pH 7.8, 40°C) [Methanohalobium evestigatum]; 0.006 mM for ADP (MgADP, pH 7.8, 60°C) [uncultured bacterium]; 0.0061 mM for ADP (MgADP, pH 7.8, 40°C) [Methanosarcina mazei]
KM: 0.6 mM for ADP (MgADP, pH 7.8, 40°C) [Methanosarcina mazei]; 1.5 mM for ADP (MgADP, pH 7.8, 40°C) [Methanohalobium evestigatum]; 10.9 mM for D-glucose (pH 7.8, 40°C) [Methanohalobium evestigatum]; 12 mM for D-glucose (pH 7.8, 40°C) [Methanosarcina mazei]; 134 mM for D-glucose (pH 7.8, 60°C) [uncultured bacterium]
kcat: 1.4 s-1 for D-glucose (pH 7.8, 40°C) [Methanosarcina mazei]; 1.7 s-1 for ADP (MgADP, pH 7.8, 40°C) [Methanosarcina mazei]; 1.9 s-1 for D-glucose (pH 7.8, 40°C) [Methanohalobium evestigatum]; 2 s-1 for ADP (MgADP, pH 7.8, 40°C) [Methanohalobium evestigatum]; 3.6 s-1 for D-glucose (pH 7.8, 60°C) [uncultured bacterium]
kcat/KM: 0.027 mM-1 s-1 for D-glucose (pH 7.8, 60°C) [uncultured bacterium]; 0.117 mM-1 s-1 for D-glucose (pH 7.8, 40°C) [Methanosarcina mazei]; 0.17 mM-1 s-1 for D-glucose (pH 7.8, 40°C) [Methanohalobium evestigatum]; 1.33 mM-1 s-1 for ADP (MgADP, pH 7.8, 40°C) [Methanohalobium evestigatum]; 2.83 mM-1 s-1 for ADP (MgADP, pH 7.8, 40°C) [Methanosarcina mazei]
Function: evolution (the enzyme belongs to the ADP-dependent phosphofructokinase/glucokinase family. Homology modeling of ADP-dependent sugar kinases from Halobacteria, Methanosarcinales and Eukarya, overview. Models built are divided into four groups based on the taxonomic categorization of the source organism and their ability to grow in high salinity environments as reported in the literature. The groups defined are: Halobacteria, halophilic Methanosarcinales, non-halophilic Methanosarcinales, and Eukarya, the latter used as a control outgroup. Sequences and structures comparisons) [uncultured bacterium]; evolution (the enzyme belongs to the ADP-dependent phosphofructokinase/glucokinase family. Homology modeling of ADP-dependent sugar kinases from Halobacteria, Methanosarcinales and Eukarya, overview. Models built are divided into four groups based on the taxonomic categorization of the source organism and their ability to grow in high salinity environments as reported in the literature. The groups defined are: Halobacteria, halophilic Methanosarcinales, non-halophilic Methanosarcinales, and Eukarya, the latter used as a control outgroup. Sequences and structures comparisons. Methanohalobium evestigatum posseses a bifunctional MevePFK/GK) [Methanohalobium evestigatum]; evolution (the enzyme belongs to the ADP-dependent phosphofructokinase/glucokinase family. Homology modeling of ADP-dependent sugar kinases from Halobacteria, Methanosarcinales and Eukarya, overview. Models built are divided into four groups based on the taxonomic categorization of the source organism and their ability to grow in high salinity environments as reported in the literature. The groups defined are: Halobacteria, halophilic Methanosarcinales, non-halophilic Methanosarcinales, and Eukarya, the latter used as a control outgroup. Sequences and structures comparisons. Methanosarcina mazei posseses a bifunctional MmazPFK/GK) [Methanosarcina mazei]
pH optimum: 7.8 (assay at) [Methanohalobium evestigatum, Methanosarcina mazei]; 7.8 (assay at, glucokinase activity) [uncultured bacterium]
Temperature optimum: 40 °C (assay at) [Methanohalobium evestigatum, Methanosarcina mazei]; 60 °C (assay at, glucokinase activity) [uncultured bacterium]
Stability: enzyme MevePFK/GK protein is unstable at low KCl concentrations and is progressively stabilized at higher concentrations [Methanohalobium evestigatum]; enzyme MmazPFK/GK protein is unstable at low KCl concentrations and is progressively stabilized at higher concentrations [Methanosarcina mazei]
Crystal structure: purified enzyme, sitting drop vapor diffusion method, mixing of 0.001 ml of 10 mg/ml protein, 2.5 mM ADP, 200 mM NaCl, 7.5 mM MgCl2, 25 mM HEPES, pH 7.8, and 1 mM 2-mercaptoethanol with 0.001 ml of reservoir solution containing 20 mM CdCl2, 20 mM MgCl2, 20 mM NiCl2, 24% PEG MME 2000, and 100 mM sodium acetate, pH 4.5, 2 weeks, 19°C, X-ray diffraction structure determination and analysis at 1.46 A resolution, molecular replacement using the structure of the ancestral ADP-dependent kinase (PDB ID 5K27) split into small and large domains as search models [Methanohalobium evestigatum, Methanosarcina mazei]; purified enzyme, sitting drop vapor diffusion method, mixing of 0.001 ml of 10 mg/ml protein, 2.5 mM ADP, 200 mM NaCl, 7.5 mM MgCl2, 25 mM HEPES, pH 7.8, and 1 mM 2-mercaptoethanol with 0.001 ml of reservoir solution containing 20 mM CdCl2, 20 mM MgCl2, 20 mM NiCl2, 24% PEG MME 2000, and 100 mM sodium acetate, pH 4.5, 2 weeks, 19°C, X-ray diffraction structure determination and analysis at 2.86 A resolution, molecular replacement using the structure of the ancestral ADP-dependent kinase (PDB ID 5K27) split into small and large domains as search models [uncultured bacterium]
Cloning: gene pfkC, phylogenetic analysis [Methanohalobium evestigatum, Methanosarcina mazei]; phylogenetic analysis [uncultured bacterium]
Names used: ADP-dependent glucokinase [uncultured bacterium, Methanohalobium evestigatum, Methanosarcina mazei]; ADP-GK [uncultured bacterium, Methanohalobium evestigatum, Methanosarcina mazei]; AncMsPFK/GK [uncultured bacterium]; MevePFK/GK [Methanohalobium evestigatum]; MmazPFK/GK [Methanosarcina mazei]; see also EC 2.7.1.146 [uncultured bacterium, Methanohalobium evestigatum, Methanosarcina mazei]; pfkC [Methanohalobium evestigatum]